MNXR100804: L-Idonate exchange

Reaction: L-idonate [side 1] = L-idonate [side 2]
Mass and charge balanced. Transport between compartments.
Compounds:
- L-idonate (MNXM1565; chebi:17796), C6H11O7, charge -1, SMILES O=C([O-])[C@H](O)[C@@H](O)[C@H](O)[C@@H](O)CO

The same reaction in each source database:
- BiGG EX_idon__L_e (L-Idonate exchange): L-Idonate [model boundary] = L-Idonate [extracellular]
- BiGG IDONtex (L-idonate transport via diffusion (extracellular to periplasm)): L-Idonate [periplasm] = L-Idonate [extracellular]
- ModelSEED rxn08743 (L-idonate transport via diffusion (extracellular to periplasm); IDONtex; L-idonate transport via diffusion): L-Idonate [inside] = L-Idonate [outside]
